calcium mediated signaling enabled by wtip (D.rerio)
Organism: Danio rerio
Type: Gene Ontology causal activity model

Activities:
1. activity of wtip [PMID 35671065]
   is causally upstream of or within regulation of cardiac muscle contraction by calcium ion signaling [PMID 35671065]

Gene products: wtip